Automatic matches of the figure's words to Homo sapiens gene names (unchecked): BAX, GPX4, SLC7A11

Caption: Extrinsic apoptosis pathway: Activation via Fas/TRAIL - R receptors leads to the initiation of apoptosis by Caspase − 8. LSC evasion mechanism: Overexpression of FLIP prevents the activation of Caspase − 8. Inhibition of Caspase-8 activates DR5, leading to ROS accumulation and lipid peroxidation, which in turn promotes ferroptosis.Intrinsic apoptosis pathway: The release of cytochrome C from mitochondria activates Caspase − 9 to induce apoptosis. LSC evasion mechanism: Overexpression of BCL − 2 and MCL − 1 inhibits BAX/BAK, preventing the release of Cyt - c. High expression of BCL-2 and MCL-1 blocks mitochondrial outer MOMP, thereby impairing Caspase activation and causing mitochondrial ROS accumulation, which promotes ferroptosis.Meanwhile, p53 can activate BAX/BAK to induce apoptosis; additionally, p53 suppresses SLC7A11 expression, reducing GSH synthesis and leading to ROS accumulation that promotes ferroptosis.LSC drug - resistance strategies: Activation of anti - apoptotic genes such as BCL − 2 and XIAP by NF - κB enables continuous survival. Mutation or inactivation of p53 makes it unable to trigger apoptosis. The autophagy pathway is exploited to degrade apoptotic signals and avoid cell death. Abbreviation: BCL-2, B-cell lymphoma 2; MCL-1, Myeloid Cell Leukemia-1 Protein; Cyt – c, Cytochrome c; BAX/BAK, Bcl-2 Associated X Protein/Bcl-2 homologous antagonist/killer; Fas/TRAIL – R, Fas cell surface death receptor/Tumor Necrosis Factor-Related Apoptosis-Inducing Ligand Receptor; FLIP, FLICE-like inhibitory protein; DR5, death receptor 5; PUFA, Polyunsaturated fatty acid; MOMP, membrane permeabilization
Paper: Regulating Ferroptosis in Leukemic Stem Cells: From Stemness Preservation to Targeted Differentiation Strategies. Zexin Wang, et al. Stem Cell Rev Rep. 2025 Nov 1;22(1). PMC12795970, F3
Pathway figure: Extrinsic apoptosis pathway: Activation via Fas/TRAIL - R receptors leads to the initiation of apoptosis by Caspase − 8
